Figure shows selected subnetwork of the differential network for Heart tissue in Diabetes
Non parametric differential network analysis: a tool for unveiling specific molecular signatures. Pietro Hiram Guzzi, et al. BMC Bioinformatics. 2024;25(NA). PMC11575037, F7

The figure shows selected subnetwork of the differential network for Heart tissue in Diabetes. In detail, starting from the differential network, we highlighted the genes involved in the pathways resulted from enriched analysis in different colours, whereas the genes not involved in pathways are identified in grey. In particular, the genes involved Toll-like receptor signaling pathway are coloured in blue, the genes involved in NOD-like receptor signaling pathway are coloured in red, the genes involved in Cytokine-cytokine receptor interaction are coloured in pink, and the genes involved in Inflammatory bowel disease are coloured in yellow

Text mining of the figure suggests these Homo sapiens genes: CCM2, CCL2, ADA, POLM, CAT, ADM, ACE, ALB, NAPSA, ATM, ACACA, LIPE
